Melatonin Protects Against Ischemic Brain Injury by Modulating PI3K/AKT Signaling Pathway via Suppression of PTEN Activity
Melatonin Protects Against Ischemic Brain Injury by Modulating PI3K/AKT Signaling Pathway via Suppression of PTEN Activity. Yuanyuan Ran, et al. ASN Neuro. 2021 Jan-Dec;13:17590914211022888. PMC8207287, F6

Schematic Diagram Illustrating the Inhibitory Effect of Melatonin on Neuronal Damage and Brain Injury by PI3K/AKT Activation via PTEN Activity Suppression After Stroke. Ischemic stroke results in PTEN dephosphorylation and triggers the activation of PTEN. Activated PTEN subsequently converts phosphatidylinositol (3,5)-triphosphate (PIP3) to phosphatidyl (4,5)-biphosphate (PIP2), leading to the inactivation of pro-survival Akt pathway followed by neuronal toxicity. In the presence of melatonin, the PTEN activity is reversed, thereby leading to the convert of PIP2 to PIP3 catalyzed by phosphatidylinositol 3-kinase (PI3K). Thus, the activation of Akt is increased. Activated Akt inhibits neuronal apoptosis and promotes cell survival after stroke.

Automatic matches of the figure's words to Homo sapiens gene names (unchecked): PTEN, AKT1, AKT2, AKT3, PIK3CA, PIK3CB, PIK3CD, PIK3CG, PIK3R3, PIK3R4, PIK3R5, PIK3R6, PIK3R1, PIK3R2
